Reaction: (2E)-geranyl diphosphate (MNXM100) + diphosphate (MNXM11) = dimethylallyl diphosphate (MNXM132) + isopentenyl diphosphate (MNXM83)
Mass and charge balanced.
Compounds:
- (2E)-geranyl diphosphate (MNXM100; chebi:58057), C10H17O7P2, charge -3, SMILES CC(C)=CCC/C(C)=C/COP(=O)([O-])OP(=O)([O-])[O-]
- diphosphate (MNXM11; chebi:33019), HO7P2, charge -3, SMILES [H]OP(=O)([O-])OP(=O)([O-])[O-]
- dimethylallyl diphosphate (MNXM132; chebi:57623), C5H9O7P2, charge -3, SMILES CC(C)=CCOP(=O)([O-])OP(=O)([O-])[O-]
- isopentenyl diphosphate (MNXM83; chebi:128769), C5H9O7P2, charge -3, SMILES C=C(C)CCOP(=O)([O-])OP(=O)([O-])[O-]

The same reaction in each source database:
- BiGG: Geranyl diphosphate + Diphosphate = Dimethylallyl diphosphate + Isopentenyl diphosphate
- BiGG: Diphosphate + Geranyl diphosphate = Dimethylallyl diphosphate + Isopentenyl diphosphate
- BiGG: Geranyl diphosphate + H+ + Diphosphate = Dimethylallyl diphosphate + Isopentenyl diphosphate
- KEGG: Dimethylallyl diphosphate + Isopentenyl diphosphate <=> Diphosphate + Geranyl diphosphate
- MetaCyc: prenyl diphosphate + 3-methylbut-3-en-1-yl diphosphate => geranyl diphosphate + diphosphate
- Rhea: isopentenyl diphosphate + dimethylallyl diphosphate = (2E)-geranyl diphosphate + diphosphate
- SABIO-RK: Dimethylallyl diphosphate + Isopentenyl diphosphate = Diphosphate + Geranyl diphosphate
- ModelSEED: Isopentenyldiphosphate + DMAPP = PPi + H+ + Geranyldiphosphate
- VMH: Isopentenyl diphosphate + Dimethylallyl diphosphate => Diphosphate + Geranyl diphosphate
- VMH: Dimethylallyl diphosphate + Isopentenyl diphosphate => Diphosphate + Geranyl diphosphate

Names: Dimethylallyltranstransferase; Geranyl pyrophosphate synthase, chloroplast; dimethylallyl-diphosphate:isopentenyl-diphosphate dimethylallyltranstransferase; GPPSYN-RXN; (2E,6E)-farnesyl diphosphate synthetase; DMAPP:IPP-dimethylallyltransferase; Dimethylallyl-diphosphate:isopentenyl-diphosphate; Dimethylallyl-diphosphate:isopentenyl-diphosphate dimethylallyltranstransferase; dimethylallyltransferase; dimethylallyltranstransferase; diprenyltransferase; geranyl pyrophosphate synthase; geranyl pyrophosphate synthetase; geranyl-diphosphate synthase; prenyltransferase; reac_398; trans-farnesyl pyrophosphate synthetase; GPPSYN-RXN.d; GPPSYN-RXN.e; (2E,6E)-farnesyl diphosphate synthase; geranylgeranyl diphosphate synthase
EC numbers: 2.5.1.1 (dimethylallyltranstransferase); 2.5.1.10 ((2E,6E)-farnesyl diphosphate synthase); 2.5.1.29 (geranylgeranyl diphosphate synthase)
Source identifiers: BiGG DMATT, BiGG DMATTx, BiGG GPPS_h, BiGG GPPSh, KEGG R01658, MetaCyc GPPSYN-RXN, Rhea 22408, SABIO-RK 1793, ModelSEED rxn01213, ModelSEED rxn19872, ModelSEED rxn38135, VMH DMATT, VMH DMATTx
MetaNetX MNXR97512
